Polypeptide chain elongation in Vanderwaltozyma polyspora (strain ATCC 22028 / DSM 70294 / BCRC 21397 / CBS 2163 / NBRC 10782 / NRRL Y-8283 / UCD 57-17) (Kluyveromyces polysporus)

Class: Protein biosynthesis

Member: Elongation factor G, mitochondrial, gene MEF1, UniProt A7TFN8
  Location: Mitochondrion
  Function: Mitochondrial GTPase that catalyzes the GTP-dependent ribosomal translocation step during translation elongation. During this step, the ribosome changes from the pre-translocational (PRE) to the post-translocational (POST) state as the newly formed A-site-bound peptidyl-tRNA and P-site-bound deacylated tRNA move to the P and E sites, respectively. Catalyzes the coordinated movement of the two tRNA molecules, the mRNA and conformational changes in the ribosome.
  Evidence for the pathway: by sequence model
